NCAPG (Homo sapiens): relations recorded in Comparative Toxicogenomics Database
Pathway Commons computed the links between genes from records about chemicals. Many just mean that two genes share a chemical or a treatment in the cited papers.

NCAPG has its expression controlled by ESR1 [PMID 18310284]; ESR2 [PMID 18310284]; TP53 [PMID 15016801].
NCAPG has its state changed by OGA.
NCAPG is affected by 17beta-estradiol [PMID 16474171]; 2,3,7,8-tetrachlorodibenzodioxine [PMID 21802500, 22298810, 32109520, 33387578, 34747641]; 2,3-dimethoxynaphthalene-1,4-dione [PMID 19031421]; 2-methylcholine [PMID 21179406]; 2-palmitoylglycerol [PMID 37199045]; 5-fluorouracil; CGP 52608 [PMID 28238834]; Copper [PMID 20971185]; Dasatinib [PMID 20579391]; Enterolactone [PMID 19167446]; FR900359 [PMID 37730182]; N-Nitrosopyrrolidine [PMID 32234424]; N-methyl-4-phenylpyridinium [PMID 24810058]; Resveratrol [PMID 19167446]; Zinc deficiency [PMID 22171008]; aflatoxin B1 [PMID 20106945, 27153756]; aflatoxin M1 [PMID 30928695]; all-trans-retinoic acid [PMID 33167477]; aristolochic acid A [PMID 33212167]; azathioprine [PMID 22623647]; benzo[a]pyrene [PMID 17942131, 19770486, 21802500, 32234424, 32417428]; benzo[a]pyrene diol epoxide I [PMID 20382639]; bis(2-chloroethyl) sulfide [PMID 25102026]; bisphenol A [PMID 16474171, 25181051, 29275510, 30816183, 30903817, 32145629]; butanal [PMID 26079696].
NCAPG is affected by cadmium atom [PMID 21120746]; caffeine [PMID 35688186]; calcitriol [PMID 21592394]; clozapine [PMID 34122009]; copper(II) sulfate [PMID 19549813]; coumarin [PMID 35688186]; coumestrol [PMID 18310284, 19167446]; cyclosporin A [PMID 17942131, 20106945, 21632981, 25562108]; dicrotophos [PMID 28302478]; dioxygen [PMID 26516004]; disodium selenite [PMID 24383545]; doxorubicin [PMID 30031762]; enzyme inhibitor [PMID 23301498]; genistein [PMID 16474171, 18847459]; ivermectin [PMID 32959892]; lead(0) [PMID 28903495]; leflunomide [PMID 28988120]; lipopolysaccharide [PMID 28070326]; lucanthone [PMID 21148553]; menadione [PMID 20044591]; methyl methanesulfonate [PMID 23649840]; nickel atom [PMID 25583101]; palbociclib [PMID 22869556]; paracetamol [PMID 17942131, 22230336, 29067470, 33387578]; perfluorooctanoic acid [PMID 26879310, 36326898].
NCAPG is affected by phenethyl isothiocyanate [PMID 26678675]; phorbol 13-acetate 12-myristate [PMID 19031421]; piroxicam [PMID 21858171]; polychlorobiphenyl [PMID 16474171]; progesterone [PMID 18070364, 21795739]; quercetin [PMID 21632981]; ribonucleotide; rotenone [PMID 28374803, 29955902, 33512557]; silicon dioxide [PMID 23806026]; sodium arsenite [PMID 29301061]; sunitinib [PMID 31533062]; testosterone [PMID 21592394]; tetrachloroethene [PMID 19031421]; thapsigargin [PMID 22378314]; titanium dioxide [PMID 30910687]; troglitazone [PMID 19140230]; tunicamycin [PMID 22378314]; valproic acid [PMID 23179753, 27188386, 28001369, 29154799]; zoledronic acid [PMID 24714768].
NCAPG is in a complex with RORA.